Type: protein
Organism: Homo sapiens

Targets:
- [this protein] up-regulates the activity of SNAP25 by binding. PMID 18167355
- [this protein] is a component of BLOC-1 (complex). PMID 22203680

Regulator: SNAPIN
Identifier: O95295
Protein name: SNARE-associated protein Snapin